verlukast
Rattus norvegicus, Comparative Toxicogenomics Database, MeSH C059141

Verlukast results in decreased activity of protein:
- Abcc1 (PMID 12893836)
- Abcc2 (PMID 15904671)

Verlukast results in decreased activity of protein modified form:
- Abcc2 (PMID 15904671)

Interactions in context:
- [Epinephrine co-treated with [verlukast results in decreased activity of ABCC1 protein]] results in increased abundance of Glutathione Disulfide (PMID 19053318)
- [verlukast results in decreased activity of ABCC1 protein] inhibits the reaction [Arsenates results in increased export of Glutathione] (PMID 23542460)
- [verlukast results in decreased activity of ABCC1 protein] which promotes the reaction and affects the abundance of Epinephrine metabolite (PMID 19053318)
- [verlukast results in decreased activity of ABCC1 protein] which results in increased uptake of Vincristine (PMID 12893836)
- ABCC2 protein affects the reaction [verlukast results in decreased secretion of Chenodeoxycholic Acid] (PMID 21262925)
- [verlukast results in decreased activity of ABCC2 protein] which results in decreased secretion of Resveratrol metabolite (PMID 20089784)
- verlukast inhibits the reaction [IL13 protein results in increased expression of MUC5AC protein] (PMID 12654629)
- verlukast inhibits the reaction [Leukotriene D4 results in increased expression of MUC5AC mRNA] (PMID 12654629)
- verlukast inhibits the reaction [Leukotriene D4 results in increased expression of MUC5AC protein] (PMID 12654629)

Effects on cell and tissue processes:
- verlukast inhibits the reaction [[1-Methyl-3-isobutylxanthine results in increased cAMP transport] which results in increased export of Cyclic AMP], in Trachea, Extracellular Fluid (PMID 37442289)
- verlukast inhibits the reaction [[Aminophylline results in increased cAMP transport] which results in increased export of Cyclic AMP], in Trachea, Extracellular Fluid (PMID 37442289)
- verlukast inhibits the reaction [[Colforsin results in increased cAMP transport] which results in increased secretion of Cyclic AMP], in Vas Deferens, Extracellular Space (PMID 39151807)
- verlukast inhibits the reaction [[Formoterol Fumarate results in increased cAMP transport] which results in increased export of Cyclic AMP], in Trachea, Extracellular Fluid (PMID 37442289)
- verlukast inhibits the reaction [[Isoproterenol results in increased cAMP transport] which results in increased secretion of Cyclic AMP], in Vas Deferens, Extracellular Space (PMID 39151807)
- verlukast inhibits the reaction [[Roflumilast results in increased cAMP transport] which results in increased export of Cyclic AMP], in Trachea, Extracellular Fluid (PMID 37442289)
- verlukast results in decreased cell population proliferation, in Hepatocytes (PMID 26055650)
- verlukast promotes the reaction [methylmercuric chloride results in decreased cellular metabolic process], in Ganglia, Spinal, Neurons, Cells, Cultured (PMID 38692911)
- verlukast inhibits the reaction [Arsenates results in increased glutathione transmembrane transport], in Astrocytes, Cells, Cultured (PMID 23542460)
- verlukast promotes the reaction [Formoterol Fumarate inhibits the reaction [Carbachol results in increased vasoconstriction]], in Trachea (PMID 37442289)
